Pathway figure: Molecular and Biochemical Aspects of the PD-1 Checkpoint Pathway
Paper: Molecular and Biochemical Aspects of the PD-1 Checkpoint Pathway. Vassiliki A. Boussiotis. N Engl J Med. ;375(18):1767-1778. PMC5575761, F4

Caption: In the tumor microenvironment, T cells that are capable of recognizing tumor neoantigens produce interferon-γ, which can induce the expression of PD-1 ligands on cancer cells and immune cell types, including macrophages, stromal cells, and dendritic cells, which become myeloid suppressor cells. The expression of PD-1 ligands on cancer cells is also mediated by cell-intrinsic mechanisms that are activated by oncogenic events, which result in altered activation of signaling pathways and altered gene-expression programs through transcriptional and epigenetic mechanisms. The term pMHC denotes peptide plus MHC (i.e., MHC of either class I or class II).
